MNXR136711: (S)-1-phenylethanol:NAD+ oxidoreductase

Reaction: acetophenone + 2 e(-) = (S)-1-phenylethanol
Not balanced or not checked.
Compounds:
- acetophenone (MNXM1719; chebi:27632), C8H8O, charge 0, SMILES CC(=O)C1=CC=CC=C1
- e(-) (MNXM861; chebi:10545)
- (S)-1-phenylethanol (MNXM730053; chebi:16346), C8H10O, charge 0, SMILES C[C@H](O)C1=CC=CC=C1
EC numbers: 1.1.-.-; 1.1.1.311 ((S)-1-phenylethanol dehydrogenase)

The same reaction in each source database:
- ModelSEED rxn11652 ((S)-1-phenylethanol:NAD+ oxidoreductase; (S)-1-phenylethanol dehydrogenase; PED; R05352): (S)-1-Phenylethanol = 2 H+ + Acetophenone + 2 e-
- ModelSEED rxn33277 ((S)-1-phenylethanol dehydrogenase; (S)-1-phenylethanol:NAD+ oxidoreductase; PED; rxn874_r): (S)-1-Phenylethanol = 2 H+ + Acetophenone + 2 e-
- ModelSEED rxn33280 ((S)-1-phenylethanol dehydrogenase; (S)-1-phenylethanol:NAD+ oxidoreductase; PED; rxn874_x): (S)-1-Phenylethanol = 2 H+ + Acetophenone + 2 e-
- ModelSEED rxn33291 ((S)-1-phenylethanol dehydrogenase; (S)-1-phenylethanol:NAD+ oxidoreductase; PED; rxn874_m): (S)-1-Phenylethanol = 2 H+ + Acetophenone + 2 e-
- ModelSEED rxn33292 ((S)-1-phenylethanol dehydrogenase; (S)-1-phenylethanol:NAD+ oxidoreductase; PED; rxn874_p): (S)-1-Phenylethanol = 2 H+ + Acetophenone + 2 e-
